Candidate Homo sapiens genes, from OCR of the figure and alias matching: TLR2, TLR4, TLR7, TRAF2, RIPK1, NOD1, RIPK2, TAPBP, MAVS, TXNIP, NLRP3, IL16, IL6, IL15, IL18, GSK3B

Caption: IRE1α regulates the immune function through various mechanisms including both its kinase (A) and RNase (B) functions. (A) Endoplasmic reticulum (ER) stress-activated, serine/threonine-protein kinase/endoribonuclease IRE1α binds to TNF receptor-associated factor 2 (TRAF2), apoptosis signaling kinase1 (ASK1), and receptor-interacting serine/threonine protein kinase 1 (RIPK1), resulting in phosphorylation of c-Jun N-terminal kinase. Then c-Jun interacts with c-Fos forms the active transcription factor AP-1, and increases the production of IL-6 and TNFα. Furthermore, the IRE1α/TRAF2/ASK1 complex activates the inhibitory kappa B kinase (IKK), which phosphorylates inhibitor of kappa B (IκB), leading to release of NFκB and its translocation to the nucleus, where it induces the expression of cytokines. The dissociated IκB is then degraded by proteasomes. The IRE1α–TRAF2 complex increases IL-6 production via the association of nucleotide-binding oligomerization domain (NOD)-containing proteins 1 and 2 (NOD1 and NOD2) and receptor-interacting serine/threonine-protein kinase 2 (RIPK2). (B) IRE1α through its RNase function generates splices—X-box-binding protein 1 (XBP1s) transcription factor induces the expression of several pro-inflammatory cytokines and also decreases MHC class I antigen presentation. In addition, XBP1s increases NFκB nuclear translocation by mediating the degradation of FoxO1, an inhibitor of NFκB. Furthermore, IRE1α activation differentially regulates the expression of the pro-inflammatory cytokine IL-1β gene via activation of glycogen synthase kinase-3β. The regulated IRE1α-dependent decay (RIDD) degrades miR-17, leading to an increase in thioredoxin-interacting protein expression. This in turn activates nucleotide-binding domain, leucine-rich-containing family, pyrin domain-containing-3 inflammasome activity, which leads to procaspase-1 cleavage, which subsequently activates IL-1β, IL-18, and IFN-β, and also increases the Th-cell 1 immune response. RIDD generates small fragments of RNA, which activate the retinoic inducible gene-I and mitochondrial antiviral protein, increasing IFNβ production via NFκB. In addition, RIDD reduces the TAPBP mRNA level, leading to decreased antigen presentation. Toll-like receptors 2, 4, and 7 and other cytokines can directly activate the IRE1α/XBP1s pathway without ER stress and cause the release of many pro-inflammatory cytokines.
Paper: IRE1α Implications in Endoplasmic Reticulum Stress-Mediated Development and Pathogenesis of Autoimmune Diseases. Raghu Patil Junjappa, et al. Front Immunol. 2018;9:1289. PMC5997832, F2
Pathway figure: IRE1A regulates the immune function through various mechanisms including both its kinase (A) and RNase (B) functions
